Receptor: FDPS
Organism: Homo sapiens
Protein name: Farnesyl pyrophosphate synthase

Ligands in cell-cell communication lists:
Isopentenyl pyrophosphate: listed by MEBOCOST; metabolite enzyme